Reactions of a pathway with the enzymes measured for them (part 5 of 16)
833. ATP + Coenzyme A + Anthranilate <-> Diphosphate + AMP + Anthranilyl-CoA
834. Uracil + 5-Phospho-alpha-D-ribose 1-diphosphate <-> Diphosphate + Uridine 5'-phosphate
   uracil phosphoribosyltransferase (EC 2.4.2.9): Escherichia coli; Lactobacillus gasseri; Pisum sativum
   orotate phosphoribosyltransferase (EC 2.4.2.10): Salmonella typhimurium
   activators (+): GTP; Reduced glutathione
   cofactors: Mg2+
835. Phosphate + Butanoyl-CoA <-> Coenzyme A + Butanoyl phosphate
   phosphate butyryltransferase (EC 2.3.1.19): Clostridium acetobutylicum
836. Acetate + Butanoyl-CoA <-> Acetyl-CoA + Butanoate
837. Butanoyl-CoA + Acetoacetate <-> Butanoate + Acetoacetyl-CoA
   butyrate---acetoacetate CoA-transferase (EC 2.8.3.9): Clostridium acetobutylicum ctfB (P23673), ctfA (P33752); Clostridium sp.
   cofactors: Ca2+; K+; Li+; Mg2+; Mn2+; NH4+; Na+; Tromethamine
838. Acetyl-CoA + Butanoyl-CoA <-> Coenzyme A + 3-Oxohexanoyl-CoA
   acetyl-CoA C-acyltransferase (EC 2.3.1.16): Helianthus annuus
839. FAD + Butanoyl-CoA <-> Crotonoyl-CoA + FADH2
   butyryl-CoA dehydrogenase (EC 1.3.8.1): Homo sapiens ACADS (P16219); Rattus norvegicus Acads (P15651)
   medium-chain-acyl-CoA dehydrogenase (EC 1.3.8.7): Homo sapiens ACADM (P11310); Rattus norvegicus Acadm (P08503)
   isovaleryl-CoA dehydrogenase (EC 1.3.8.4): Homo sapiens IVD (P26440)
   activators (+): Electron-transferring flavoprotein; Phenazine methosulfate
840. NAD+ + Butanoyl-CoA <-> NADH + H+ + Crotonoyl-CoA
   enoyl-[acyl-carrier-protein] reductase (NADH) (EC 1.3.1.9): Arabidopsis thaliana MOD1 (Q9SLA8); Escherichia coli fabI (P0AEK4); Plasmodium falciparum fabI (Q965D5), FabI (Q9BH77); Pseudomonas aeruginosa fabI (Q9ZFE4); Spinacia oleracea; Staphylococcus aureus fabI (Q2FZQ3); Streptococcus pneumoniae fabK (Q9FBC5)
   trans-2-enoyl-CoA reductase (NAD+) (EC 1.3.1.44): Euglena gracilis TER (Q5EU90); Vibrio cholerae fabV (Q9KRA3)
   inhibitors (-): (4R)-4-Benzyl-2-(thiophen-3-yl)-4,5-dihydro-1,3-oxazole; (4S)-4-Benzyl-2-(thiophen-3-yl)-4,5-dihydro-1,3-oxazole; 1-Benzyl-4-(4-methoxyphenyl)-1H-imidazole; 1-Benzyl-4-[4-(trifluoromethyl)phenyl]-1H-imidazole; 1-Methyl-4-(thiophen-3-yl)-1H-imidazole; 1-[(2-Methylphenyl)methyl]-4-(thiophen-3-yl)-1H-imidazole; 1-[(3-Methylphenyl)methyl]-4-(thiophen-3-yl)-1H-imidazole; 1-[(3-Nitrophenyl)methyl]-4-(thiophen-3-yl)-1H-imidazole; 1-[(4-Methoxyphenyl)methyl]-4-(thiophen-3-yl)-1H-imidazole; 1-[(4-Methylphenyl)methyl]-4-(thiophen-2-yl)-1H-imidazole; 1-[(4-Methylphenyl)methyl]-4-(thiophen-3-yl)-1H-imidazole; 1-[([1,1'-Biphenyl]-4-yl)methyl]-4-(thiophen-3-yl)-1H-imidazole; 3-[(4-Methylphenyl)methyl]-5-(thiophen-3-yl)-1,2,4-oxadiazole; 4-(2,3-Dichlorophenyl)-1-[(4-Methylphenyl)methyl]-1H-imidazole; 4-(4-Methoxyphenyl)-1-[(4-methylphenyl)methyl]-1H-imidazole; 4-(4-Methoxyphenyl)-1-{[4-(trifluoromethyl)phenyl]methyl}-1H-imidazole; 4-[(4-Methylphenyl)methyl]-2-(thiophen-3-yl)-1,3-oxazole; 4-{[4-(Thiophen-3-yl)-1H-imidazol-1-yl]methyl}aniline; 4-{[4-(Thiophen-3-yl)-1H-imidazol-1-yl]methyl}benzoic acid; 5-(4-Methoxyphenyl)-2-[(3-methylphenyl)methyl]-1H-imidazole; 5-[(4-Methylphenyl)methyl]-3-(thiophen-3-yl)-1,2,4-oxadiazole; 6-Methyl-2-(propylsulfonyl)thieno[3,2-d][1,2,3]diazaborinin-1(2H)-ol; Cyperine; Phenylimidazole derivative; Triclosan
841. H2O + S-Adenosyl-L-homocysteine <-> Adenosine + L-Homocysteine
   adenosylhomocysteinase (EC 3.3.1.1): Beta vulgaris; Homo sapiens AHCY (P23526); Mesocricetus auratus; Rattus norvegicus Ahcy (P10760); Thermotoga maritima ahcY (O51933)
   inhibitors (-): 3-Deazaadenosylhomocysteine; 3-Deazaaristeromycin
842. S-Adenosyl-L-homocysteine + Acetate + Precorrin 6X <-> H2O + S-Adenosyl-L-methionine + Precorrin 5
843. H2O + S-Adenosyl-L-homocysteine <-> Adenine + S-Ribosyl-L-homocysteine
   adenosylhomocysteine nucleosidase (EC 3.2.2.9): Escherichia coli mtnN (P0AF12)
844. ATP + H2O + Selenide <-> Phosphate + AMP + Selenophosphate
845. L-Alanine <-> D-Alanine
   alanine racemase (EC 5.1.1.1): Bacillus subtilis; Enterococcus faecalis; Escherichia coli alr (P0A6B4); Geobacillus stearothermophilus alr (P10724); Mycobacterium avium alr (Q9L888); Mycobacterium tuberculosis alr (P9WQA9); Pelagibacter ubique metC (Q4FME3); Pseudomonas aeruginosa; Pseudomonas fluorescens; Pyrococcus horikoshii PH0782 (O58478); Salmonella enteritidis A0A6C7HRU5, A0A6C7HV45, A0A6C7HVY8; Salmonella typhimurium dadX (P06191); Streptomyces lavendulae; Thermotoga maritima aar (Q9X0Z7), TM_1597 (Q9X1T3); Treponema denticola; Wolbachia pipientis aar (Q73GL9)
   D-amino-acid transaminase (EC 2.6.1.21): Bacillus sp. dat (P19938)
   amino-acid racemase (EC 5.1.1.10): Pyrococcus horikoshii PH0138 (O57878)
   inhibitors (-): 3-Chloro-D-alanine; 3-Chloro-L-alanine; 3-Fluoro-D-alanine; 3-Fluoro-L-alanine; O-Acetyl-D-serine; O-Carbamyl-D-serine
   cofactors: Pyridoxal phosphate
846. L-Alanine + 2-Oxoglutarate <-> Pyruvate + L-Glutamate
   tyrosine transaminase (EC 2.6.1.5): Trypanosoma cruzi P33447
   alanine transaminase (EC 2.6.1.2): Arabidopsis thaliana DAP (Q93ZN9), GGAT1 (Q9LR30), GGAT2 (Q9S7E9), ALD1 (Q9ZQI7); Escherichia coli alaA (P0A959), alaC (P77434); Hordeum vulgare P52894; Mustela vison; Panicum miliaceum P34106; Pyrococcus furiosus aat (Q9P9M8); Rattus norvegicus Gpt (P25409); Solanum lycopersicum; Sus scrofa GPT (P13191); Trypanosoma cruzi P33447
   aspartate transaminase (EC 2.6.1.1): Methanococcus aeolicus
   activators (+): Pyridoxal phosphate
   inhibitors (-): Aminooxyacetate
   cofactors: Pyridoxal phosphate
847. L-Alanine + (S)-Methylmalonate semialdehyde <-> Pyruvate + L-3-Amino-isobutanoate
848. L-Alanine + Glyoxylate <-> Pyruvate + Glycine
   alanine---glyoxylate transaminase (EC 2.6.1.44): Arabidopsis thaliana AGT1 (Q56YA5); Canis familiaris; Felis silvestris catus; Homo sapiens AGXT (P21549); Mus musculus; Rattus norvegicus Agxt (P09139); Saccharomyces cerevisiae AGX1 (P43567)
   serine---glyoxylate transaminase (EC 2.6.1.45): Arabidopsis thaliana AGT1 (Q56YA5)
   kynurenine---oxoglutarate transaminase (EC 2.6.1.7): Homo sapiens AADAT (Q8N5Z0)
   4-aminobutyrate---pyruvate transaminase (EC 2.6.1.96): Arabidopsis thaliana POP2 (Q94CE5)
   cofactors: Pyridoxal phosphate
849. L-Alanine + 3-Oxopropanoate <-> Pyruvate + beta-Alanine
850. NAD+ + H2O + L-Alanine <-> Pyruvate + NADH + H+ + NH3
   valine dehydrogenase (NADP+) (EC 1.4.1.8): Streptomyces fradiae vdh (P40176)
   alanine dehydrogenase (EC 1.4.1.1): Bacillus subtilis ald (Q08352)
   inhibitors (-): D-Alanine; D-Lactate; L-Lactate; Oxamate
851. L-Alanine + Oxaloacetate <-> Pyruvate + L-Aspartate
852. L-Alanine + 6-Carboxyhexanoyl-CoA <-> Coenzyme A + CO2 + 8-Amino-7-oxononanoate
   8-amino-7-oxononanoate synthase (EC 2.3.1.47): Escherichia coli bioF (P12998); Lysinibacillus sphaericus bioF (P22806); Mycobacterium tuberculosis bioF1 (P9WQ87); Thermus thermophilus TTHA1582 (Q5SHZ8)
   inhibitors (-): 2-Amino-3-hydroxy-2-methylnonadioic acid; 4-Carboxybutyl(1-amino-1-carboxyethyl)phosphonate; 8-Amino-7-oxo-8-phosphonononanoic acid; D-8-Amino-7-oxononanoate; D-Alanine
853. H2O + Selenocystathionine <-> Pyruvate + NH3 + Selenohomocysteine
854. NAD+ + Succinate <-> NADH + H+ + Fumarate
   fumarate reductase (NADH) (EC 1.3.1.6): Klebsiella pneumoniae KPK_2907 (B5XRB0)
   cofactors: FAD; Riboflavin-5-phosphate
855. Coenzyme A + GTP + Succinate <-> Phosphate + GDP + Succinyl-CoA
   succinate---CoA ligase (GDP-forming) (EC 6.2.1.4): Columba livia SUCLG1 (Q9YGD2), SUCLG2 (Q9YI36); Sus scrofa
856. Succinate + 2-Hydroxy-2,4-pentadienoate <-> H2O + 2-Hydroxy-6-oxonona-2,4-diene-1,9-dioate
857. Coenzyme A + ITP + Succinate <-> Phosphate + IDP + Succinyl-CoA
858. ATP + Coenzyme A + Succinate <-> ADP + Phosphate + Succinyl-CoA
   succinate---CoA ligase (ADP-forming) (EC 6.2.1.5): Columba livia SUCLG1 (Q9YGD2), SUCLA2 (Q9YI37); Escherichia coli; Mycobacterium bovis; Mycobacterium smegmatis; Mycobacterium tuberculosis
859. NAD+ + 5,10-Methylenetetrahydrofolate <-> NADH + H+ + 5,10-Methenyltetrahydrofolate
   methylenetetrahydrofolate dehydrogenase (NAD+) (EC 1.5.1.15): Homo sapiens MTHFD2 (P13995); Mus musculus Mthfd2 (P18155); Saccharomyces cerevisiae MTD1 (Q02046)
   methylenetetrahydrofolate dehydrogenase (NADP+) (EC 1.5.1.5): Clostridium formicaceticum; Photobacterium phosphoreum folD (P51696)
   activators (+): Phosphate
   inhibitors (-): Folate
   cofactors: Arsenate; Mg2+; Phosphate
860. 5,10-Methylenetetrahydrofolate + dUMP + FADH2 <-> dTMP + FAD + 5,6,7,8-Tetrahydrofolate
861. H2O + 5,10-Methylenetetrahydrofolate + D-Alanine <-> 5,6,7,8-Tetrahydrofolate + 2-Methylserine
862. H+ + NADPH + 5,10-Methylenetetrahydrofolate + dUMP <-> dTMP + NADP+ + 5,6,7,8-Tetrahydrofolate
   thymidylate synthase (FAD) (EC 2.1.1.148): Chlamydia trachomatis A4IET9; Thermotoga maritima thyX (Q9WYT0)
   thymidylate synthase (EC 1.5.1.3 2.1.1.45): Leishmania major LmjF06.0860 (P07382); Toxoplasma gondii Q07422
   inhibitors (-): Eosin B
863. H2O + 5,10-Methylenetetrahydrofolate + alpha-Ketovaline <-> 5,6,7,8-Tetrahydrofolate + 2-Dehydropantoate
   3-methyl-2-oxobutanoate hydroxymethyltransferase (EC 2.1.2.11): Escherichia coli panB (P31057)
864. H2O + Glycine + 5,10-Methylenetetrahydrofolate <-> L-Serine + 5,6,7,8-Tetrahydrofolate
   glycine hydroxymethyltransferase (EC 2.1.2.1): Arabidopsis thaliana SHM4 (O23254), SHM2 (Q94C74), SHM3 (Q94JQ3); Bombyx mori 692975 (Q2F5L3); Escherichia coli glyA (P0A825); Geobacillus stearothermophilus glyA (Q7SIB6); Glycine max; Homo sapiens SHMT1 (P34896), SHMT2 (P34897); Macaca radiata; Oryctolagus cuniculus SHMT1 (P07511); Ovis aries SHMT1 (P35623); Plasmodium falciparum SHMT (Q8I566); Plasmodium vivax A5K8L9; Rattus norvegicus Shmt2 (Q5U3Z7), Shmt1 (Q6TXG7); Trypanosoma cruzi V5BBD6; Vigna radiata
   activators (+): L-Lysine; L-Methionine; NADH; Thiamine monophosphate
   inhibitors (-): 5,10-Methenyltetrahydrofolate; 5-Methyltetrahydrofolate; AMP; ATP; Aminopterin; Cycloserine; Dichloromethotrexate; Folate; Glycine; Methotrexate
   cofactors: Pyridoxal phosphate
865. 5,10-Methylenetetrahydrofolate + dUMP <-> dTMP + Dihydrofolate
   thymidylate synthase (EC 2.1.1.45): Bacillus subtilis thyA1 (P0CI79), thyA2 (P11044); Bacteriophage T4 TD (P00471); Crithidia fasciculata Q23695; Escherichia coli thyA (P0A884); Homo sapiens TYMS (P04818); Lactobacillus casei thyA (P00469); Leishmania major LmjF06.0860 (P07382); Leishmania tropica; Rattus norvegicus; Toxoplasma gondii Q07422; Trypanosoma cruzi Q27793
   activators (+): Mg2+
   inhibitors (-): 4',5-Dibromopyridoxine; 4',5-Dichloropyridoxine; 5-FU; 5-Fluoro-dUMP; 5-Fluorodeoxypyrimidine; Aminopterin; E-5-(2-Bromovinyl)-2'-deoxyuridine monophosphate; Methotrexate; Pyridoxal phosphate; dCMP
   cofactors: Mg2+
866. NADP+ + 5,10-Methylenetetrahydrofolate <-> H+ + NADPH + 5,10-Methenyltetrahydrofolate
   methylenetetrahydrofolate dehydrogenase (NADP+) (EC 1.5.1.5): Escherichia coli folD (P24186); Leishmania major Q4Q9F9; Photobacterium phosphoreum folD (P51696); Sus scrofa
   methylenetetrahydrofolate dehydrogenase (NAD+) (EC 1.5.1.15): Homo sapiens MTHFD2 (P13995)
   inhibitors (-): 3-Aminopyridine adenine dinucleotide phosphate; Diethyl pyrocarbonate; Folate; NAD+
   cofactors: Mg2+; Phosphate
867. H2O + dCMP + 5,10-Methylenetetrahydrofolate <-> 5,6,7,8-Tetrahydrofolate + 2'-Deoxy-5-hydroxymethylcytidine 5'-phosphate
868. ATP + Formate + 5,6,7,8-Tetrahydrofolate <-> ADP + Phosphate + 10-Formyltetrahydrofolate
   formate---tetrahydrofolate ligase (EC 6.3.4.3): Leishmania major FTHS (Q4Q735); Methylobacterium extorquens fhs (Q83WS0); Pisum sativum; Sus scrofa
   inhibitors (-): 2,4-Diamino-6-(3,4-dichlorophenoxy)-quinazoline; 2,4-Diamino-6-benzyl-5-(3-phenylpropyl)-pyrimidine; 5,10-CO-THF; Methotrexate
869. NAD+ + 5,6,7,8-Tetrahydrofolate <-> NADH + H+ + Dihydrofolate
   dihydrofolate reductase (EC 1.5.1.3): Escherichia coli; Homo sapiens DHFR (P00374); Mus musculus; unknown prokaryotic organism
870. 5,6,7,8-Tetrahydrofolate + S-Aminomethyldihydrolipoylprotein <-> NH3 + 5,10-Methylenetetrahydrofolate + Dihydrolipoylprotein
871. 2 NADP+ + 5,6,7,8-Tetrahydrofolate <-> 2 H+ + 2 NADPH + Folate
   dihydrofolate reductase (EC 1.5.1.3): Lactobacillus casei folA (P00381); Leishmania major LmjF06.0860 (P07382), PTR1 (Q01782); Leishmania tarentolae PTR1 (P42556); Mus musculus
   pteridine reductase (EC 1.5.1.33): Leishmania major PTR1 (Q01782)
   inhibitors (-): 5-Deazatetrahydrofolate; Methotrexate
872. NAD+ + Glycine + 5,6,7,8-Tetrahydrofolate <-> NADH + H+ + CO2 + NH3 + 5,10-Methylenetetrahydrofolate
   aminomethyltransferase (EC 1.4.4.2 1.8.1.4 2.1.2.10): Canis familiaris DLD (P49819), AMT (Q9TSZ7); Homo sapiens DLD (P09622), GLDC (P23378), GCSH (P23434), AMT (P48728); Oryctolagus cuniculus GCSH (Q9N121); Rattus norvegicus Gcsh (Q5I0P2), Amt (Q5XI85), Dld (Q6P6R2)
   aminomethyltransferase (EC 2.1.2.10): Pisum sativum
   dihydrolipoyl dehydrogenase (EC 1.4.4.2 2.1.2.10 1.8.1.4): Pisum sativum GDCSH (P16048), GDCSP (P26969), LPD (P31023), GDCST (P49364)
   cofactors: H protein
873. NADP+ + 5,6,7,8-Tetrahydrofolate <-> H+ + NADPH + Dihydrofolate
   dihydrofolate reductase (EC 1.5.1.3): Bos taurus DHFR (P00376); Crithidia fasciculata Q23695; Crithidia oncopelti T1YUK5; Enterococcus faecalis; Enterococcus faecium folA (P00380); Escherichia coli P00383, folA (P0ABQ4), folM (P0AFS3); Gallus gallus DHFR (P00378); Geobacillus stearothermophilus; Homo sapiens DHFR (P00374); Lactobacillus casei folA (P00381); Leishmania major LmjF06.0860 (P07382), PTR1 (Q01782); Leishmania tarentolae PTR1 (P42556); Leishmania tropica; Mus musculus Dhfr (P00375); Plasmodium falciparum P13922, Q8I1R6; Pneumocystis carinii P16184; Pneumocystis jiroveci DHFR (Q9UUP5); Rattus norvegicus Dhfr (Q920D2); Toxoplasma gondii Q07422; Trypanosoma brucei brucei Q27783; Trypanosoma cruzi Q27793; unknown prokaryotic organism
   methylenetetrahydrofolate dehydrogenase (NADP+) (EC 1.5.1.5): Pisum sativum Q9ZTV0
   inhibitors (-): 10-Deaza-10-ethylaminopterin; 2,4-Diamino-1-(4'-butylphenyl)-1,6-dihydro-6,6-dimethyl-1,3,5-triazine; 2,4-Diamino-6-[N-(1'-naphthylmethylene)amino]quinazoline; 2,4-Diamino-6-[N-(2',3',4'-trimethoxybenzyl)(methyl)amino]quinazoline; 2,4-Diamino-6-[N-(2',3',4'-trimethoxybenzyl)amino]quinazoline; 2,4-Diamino-6-[N-(2',3'-naphthyl)(methyl)amino]quinazoline; 2,4-Diamino-6-[N-(2',4',5'-trimethoxybenzyl)amino]quinazoline; 2,4-Diamino-6-[N-(2',4',6'-trimethoxybenzyl)amino]quinazoline; 2,4-Diamino-6-[N-(2',4'-dimethoxybenzyl)(methyl)amino]-quinazoline; 2,4-Diamino-6-[N-(2',4'-dimethoxybenzyl)amino]quinazoline; 2,4-Diamino-6-[N-(2',5'-dimethoxybenzyl)-N-methylamino]pyrido[2,3-d]pyrimidine; 2,4-Diamino-6-[N-(2',5'-dimethoxybenzyl)-N-methylamino]quinazoline; 2,4-Diamino-6-[N-(2',5'-dimethoxybenzyl)amino]pyrido[2,3-d]pyrimidine; 2,4-Diamino-6-[N-(2',5'-dimethoxybenzyl)amino]quinazoline; 2,4-Diamino-6-[N-(3',4',5'-trimethoxybenzyl)amino]pyrido[2,3-d]pyrimidine; 2,4-Diamino-6-[N-(3',4',5'-trimethoxybenzyl)amino]quinazoline; 2,4-Diamino-6-[N-(3',4'-dimethoxybenzyl)-N-methylamino]quinazoline; 2,4-Diamino-6-[N-(3',5'-dimethoxybenzyl)-N-methylamino]pyrido[2,3-d]pyrimidine; 2,4-Diamino-6-[N-(3',5'-dimethoxybenzyl)amino]quinazoline; 2,4-Diamino-6-[N-(benzyl)amino]quinazoline; 2,4-Diamino-6-butylpyrido[2,3-d]pyrimidine; 2,4-Diaminopteridine; 2-Amino-1,4-dihydro-4,4,7,8-tetramethyl-s-triazino(1,2-a)-benzimidazole; 3-Amino-1-methyl-5H-pyrido(4,3-b)indole acetate; Aminopterin; Cycloguanil; Methotrexate; Methotrexate alpha,gamma-diamide; PY957; Piritrexim; Pyrimethamine; Trimethoprim; Trimetrexate
874. NAD+ + 5,6,7,8-Tetrahydrofolate <-> NADH + H+ + Folate
875. H2O + L-Methionine + O2 <-> NH3 + H2O2 + 4-Methylthio-2-oxobutanoate
   L-amino-acid oxidase (EC 1.4.3.2): Agkistrodon rhodostoma; Bungarus fasciatus A8QL52; Daboia russelii G8XQX1, P0DI90, P86535; Naja kaouthia P0C2D4; Naja oxiana P0DI91; Ophiophagus hannah; Rattus norvegicus Hao2 (Q07523); Vipera berus berus P0C2D7
   cofactors: FAD
876. H2O + L-Methionine + Oxidized thioredoxin <-> Reduced thioredoxin + L-Methionine S-oxide
877. H2O + L-Methionine <-> NH3 + 2-Oxobutyrate + Methanethiol
   methionine gamma-lyase (EC 4.4.1.11): Clostridium sporogenes; Entamoeba histolytica metg (Q86D27), metg (Q86D28); Porphyromonas gingivalis mgl (Q7MX71); Pseudomonas putida mdeA (P13254); Treponema denticola megL (Q73KL7); Trichomonas vaginalis mgl1 (O15564)
   cofactors: Pyridoxal phosphate
878. L-Methionine <-> D-Methionine
   amino-acid racemase (EC 5.1.1.10): Pyrococcus horikoshii PH0138 (O57878)
   cofactors: Pyridoxal phosphate
879. ATP + L-Glutamate + Coenzyme gamma-F420-2 <-> ADP + Phosphate + Coenzyme alpha-F420-3
   coenzyme gamma-F420-2:alpha-L-glutamate ligase (EC 6.3.2.32): Methanocaldococcus jannaschii cofF (Q58407)
880. L-Glutamate + Methylamine <-> NH3 + N-Methyl-L-glutamate
881. L-Glutamate + 3-Phosphonopyruvate <-> 2-Oxoglutarate + 2-Amino-3-phosphonopropanoate
882. L-Glutamate + Leukotriene E4 <-> H2O + Leukotriene F4
883. L-Glutamate + 3,6-Dideoxy-3-oxo-dTDP-D-glucose <-> 2-Oxoglutarate + dTDP-3-amino-3,6-dideoxy-D-glucose
884. L-Glutamate + L-Aspartate 4-semialdehyde <-> 2-Oxoglutarate + L-2,4-Diaminobutanoate
   diaminobutyrate---2-oxoglutarate transaminase (EC 2.6.1.76): Pseudomonas aeruginosa pvdH (Q9I168)
885. ATP + L-Glutamate <-> ADP + L-Glutamyl 5-phosphate
   glutamate 5-kinase (EC 2.7.2.11): Escherichia coli proB (P0A7B5); Leishmania donovani G5K (A0A0R6Y3I5); Vigna aconitifolia P32296
   inhibitors (-): 3,4-Dehydro-L-proline; 3,4-Dehydroproline; ADP; AMP; D-Fructose 6-phosphate; L-4-Thioproline; L-Azetidine 2-carboxylic acid; L-Proline; Proline
   cofactors: Mg2+
886. L-Glutamate + GTP + Coenzyme F420-0 <-> Phosphate + GDP + Coenzyme F420-1
   coenzyme F420-0:L-glutamate ligase (EC 6.3.2.31): Methanocaldococcus jannaschii cofE (Q58178)
887. NAD+ + 2 L-Glutamate <-> NADH + H+ + L-Glutamine + 2-Oxoglutarate
   glutamate synthase (NADH) (EC 1.4.1.14): Bacillus subtilis gltB (O34399), gltA (P39812); Saccharomyces cerevisiae GLT1 (Q12680)
888. L-Glutamate + 4-Methylthio-2-oxobutanoate <-> L-Methionine + 2-Oxoglutarate
   methionine transaminase (EC 2.6.1.88): Arabidopsis thaliana BCAT4 (Q9LE06), BCAT3 (Q9M401)
   tyrosine transaminase (EC 2.6.1.5): Klebsiella pneumoniae tyrB (O85746)
   cofactors: Pyridoxal phosphate
889. H2O + L-Glutamate + NADP+ <-> H+ + NADPH + NH3 + 2-Oxoglutarate
   glutamate dehydrogenase (NADP+) (EC 1.4.1.4): Chlamydomonas reinhardtii gdh (Q7XXT3); Escherichia coli gdhA (P00370); Pyrobaculum islandicum Q9Y8I4; Salmonella typhimurium gdhA (P15111)
   glutamate dehydrogenase [NAD(P)+] (EC 1.4.1.3): Pyrococcus furiosus gdhA (P80319); Pyrococcus horikoshii gdhA (P0CL73); Rattus norvegicus Glud1 (P10860); Squalus acanthias; Sulfolobus solfataricus gdhA-2 (P80053); Thermococcus kodakaraensis gdhA (O59650)
   cofactors: Mg2+
890. ATP + L-Glutamate + NH3 <-> ADP + Phosphate + L-Glutamine
   glutamate---ammonia ligase (EC 6.3.1.2): Anabaena azollae glnA (Q9RHZ1); Arabidopsis thaliana GLN1-1 (Q56WN1), GLN1-2 (Q8LCE1), GLN1-4 (Q9FMD9), GLN1-3 (Q9LVI8); Bacillus caldolyticus; Bacillus subtilis glnA (P12425), tnrA (Q45666); Canis familiaris; Escherichia coli glnA (P0A9C5); Homo sapiens GLUL (P15104); Hordeum vulgare P13564, Q06378; Medicago truncatula O04998; Oryza sativa GLN1-2 (P14654), GLN1-1 (P14656); Phaseolus vulgaris P04771; Pseudomonas taetrolens; Ruminococcus albus; Zea mays GLN6 (P38559), GLN5 (P38562)
   glutamate---methylamine ligase (EC 6.3.4.12): Methylovorus mays A9ZPH9
   activators (+): Magnesium chloride; Mg2+; Mn2+; MnCl2
   inhibitors (-): AMP; L-Methionine sulfoximine; Phosphinothricin
   cofactors: Mg2+; Mn2+
891. 2 L-Glutamate + NADP+ <-> H+ + L-Glutamine + NADPH + 2-Oxoglutarate
   glutamate synthase (NADPH) (EC 1.4.1.13): Bacillus subtilis gltB (O34399), gltA (P39812); Escherichia coli gltB (P09831), gltD (P09832)
   inhibitors (-): NAD+
892. ATP + L-Glutamate + L-Cysteine <-> ADP + Phosphate + gamma-L-Glutamyl-L-cysteine
   glutamate---cysteine ligase (EC 6.3.2.2): Arabidopsis thaliana GSH1 (P46309); Escherichia coli gshA (P0A6W9), gshA (P0A6X0), gshA (Q8X900); Pasteurella multocida gshAB (Q9CM00); Rattus norvegicus Gclc (P19468), Gclm (P48508); Streptococcus agalactiae gshAB (Q8DXM9)
   inhibitors (-): Cystamine; Reduced glutathione; S-Butyl-DL-homocysteine-[S,R]-sulfoximine
   cofactors: Mg2+; Mn2+
893. L-Glutamate <-> D-Glutamate
   glutamate racemase (EC 5.1.1.3): Aquifex pyrophilus murI (P56868); Bacillus anthracis Q81LA8, Q81UL8; Enterococcus faecalis murI (Q836J0); Enterococcus faecium; Escherichia coli murI (P22634); Helicobacter pylori murI (P56068); Lactobacillus fermentum murI (Q03469); Staphylococcus aureus; Streptococcus pyogenes; Thermotoga maritima aar (Q9X0Z7); Wolbachia pipientis aar (Q73GL9)
   inhibitors (-): (2R,4S)-2-Amino-4-(2-naphthyl)methyl pentanedioic acid; (2R,4S,E)-2-Amino-4-(3-phenylprop-2-enyl)pentanedioic acid; (4R,2S)-2-Cinnamyl-4-amino-5-hydroxypentanoic acid; 7-Isobutyl-5-methyl-2-(1-naphthylmethyl)-3-pyridin-4-yl-2H-pyrazolo[3,4-d]pyrimidine-4,6(5H,7H)-dione
   cofactors: Pyridoxal phosphate
894. L-Glutamate <-> CO2 + 4-Aminobutanoate
   glutamate decarboxylase (EC 4.1.1.15): Homo sapiens GAD2 (Q05329); Hordeum vulgare; Rattus norvegicus Gad1 (P18088), Gad2 (Q05683); Solanum tuberosum; Sus scrofa
   activators (+): Pyridoxal phosphate
   inhibitors (-): 2-Hydroxyglutarate; 2-Oxoglutarate; 3-Mercaptopropionate; Acetate; Adipate; Butanoate; Dodecanoate; Glutarate; Hexanoate; Indolebutyric acid; Isobutanoate; L-Aspartate; L-Aspartyl-beta-hydroxamate; L-Malate; L-gamma-Glutamyl hydroxamate; Levulinic acid; Octanoate; Oxaloacetate; Pentanoate; Pimelate; Propanoate; Sebacic acid; Suberic acid; Succinate; Thioglycolate; Thiomalate
   cofactors: Pyridoxal phosphate
895. ATP + L-Glutamate + Dihydropteroate <-> ADP + Phosphate + Dihydrofolate
   dihydrofolate synthase (EC 6.3.2.12): Escherichia coli folC (P08192)
896. L-Glutamate + Acetyl-CoA <-> Coenzyme A + N-Acetyl-L-glutamate
   carbamoyl-phosphate synthase (ammonia) (EC 6.3.4.16): Mus musculus Cps1 (Q8C196)
   amino-acid N-acetyltransferase (EC 2.3.1.1): Escherichia coli argA (P0A6C5); Geobacillus stearothermophilus argJ (Q07908); Mycobacterium tuberculosis argA (O33289); Rattus norvegicus; Thermotoga neapolitana argJ (Q9Z4S1)
   phosphinothricin acetyltransferase (EC 2.3.1.183): Streptomyces hygroscopicus bar (P16426)
   activators (+): Arginine; L-Arginine
897. L-Glutamate + GTP + Coenzyme F420-1 <-> Phosphate + GDP + Coenzyme gamma-F420-2
   coenzyme F420-1:gamma-L-glutamate ligase (EC 6.3.2.34): Methanocaldococcus jannaschii cofE (Q58178)
898. NAD+ + H2O + L-Glutamate <-> NADH + H+ + NH3 + 2-Oxoglutarate
   glutamate dehydrogenase [NAD(P)+] (EC 1.4.1.3): Bos taurus GLUD1 (P00366); Homo sapiens GLUD1 (P00367), GLUD2 (P49448); Mustela vison; Pyrococcus furiosus gdhA (P80319); Pyrococcus horikoshii gdhA (P0CL73); Rattus norvegicus Glud1 (P10860); Spermophilus richardsonii; Sulfolobus solfataricus gdhA-2 (P80053); Thermococcus kodakaraensis gdhA (O59650)
   glutamate dehydrogenase (EC 1.4.1.2): Bacillus subtilis rocG (P39633); Chlamydomonas reinhardtii gdh (Q7XXT3); Clostridium symbiosum; Dictyostelium discoideum gluD (Q54KB7); Escherichia coli gdhA (P00370); Laccaria bicolor; Mycobacterium smegmatis gdh (A0R1C2), garA (P9WJA9); Pyrobaculum islandicum Q9Y8I4
   glutamate dehydrogenase (NADP+) (EC 1.4.1.4): Salmonella typhimurium gdhA (P15111)
   activators (+): ADP; AMP; KCl; Leucine; NaCl; NaI; Sodium acetate
   inhibitors (-): ATP; Diethylstilbestrol; GTP; GarA; KCl; NaCl; NaI; Palmitoyl-CoA; Potassium nitrate; Sodium acetate; Sulfite
899. H2O + L-Glutamate + 2,3,4,5-Tetrahydrodipicolinate <-> 2-Oxoglutarate + LL-2,6-Diaminoheptanedioate
   LL-diaminopimelate aminotransferase (EC 2.6.1.83): Arabidopsis thaliana DAP (Q93ZN9); Candidatus protochlamydia amoebophila dapL (Q6MDE0); Chlamydia trachomatis dapL (O84395); Desulfitobacterium hafniense dapL (Q18T09); Leptospira interrogans dapL (Q72NJ3); Methanothermobacter thermautotrophicus; Moorella thermoacetica
900. L-Glutamate + Diphosphate + 5-Phospho-beta-D-ribosylamine <-> H2O + L-Glutamine + 5-Phospho-alpha-D-ribose 1-diphosphate
   amidophosphoribosyltransferase (EC 2.4.2.14): Arabidopsis thaliana ASE2 (Q9STG9), ASE3 (Q9T0J5); Escherichia coli purF (P0AG16); Glycine max PUR1 (P52418); Rattus norvegicus Ppat (P35433)
   inhibitors (-): 6-Diazo-5-oxo-L-norleucine; AMP; DAS734; GMP; IMP; NH4+; XMP
   cofactors: Mg2+
901. Acetyl-CoA + Propanoyl-CoA <-> Coenzyme A + 2-Methylacetoacetyl-CoA
   acetyl-CoA C-acetyltransferase (EC 2.3.1.9): Homo sapiens ACAT1 (P24752)
   activators (+): KCl; NaCl
902. Glyoxylate + Propanoyl-CoA <-> L-erythro-3-Methylmalyl-CoA
   malyl-CoA lyase (EC 4.1.3.24): Haloarcula marismortui aceB (Q5V0X0), citE1 (Q5V463); Rhodobacter sphaeroides mcl1 (Q3J5L6)
   cofactors: Mg2+
903. Propanoyl-CoA + Choloyl-CoA <-> Coenzyme A + 3alpha,7alpha,12alpha-Trihydroxy-5beta-24-oxocholestanoyl-CoA
   acetyl-CoA C-acyltransferase (EC 2.3.1.16): Rattus norvegicus Scp2 (P11915)
904. NADP+ + Propanoyl-CoA <-> H+ + NADPH + Acryloyl-CoA
   acrylyl-CoA reductase (NADPH) (EC 1.3.1.84): Sulfolobus tokodaii STK_04800 (Q975C8)
905. Phosphate + Propanoyl-CoA <-> Coenzyme A + Propanoyl phosphate
906. L-Lactate <-> D-Lactate
907. L-Lactate <-> Formate + Acetaldehyde
908. NAD+ + L-Lactate <-> Pyruvate + NADH + H+
   L-lactate dehydrogenase (EC 1.1.1.27): Acholeplasma laidlawii; Anas platyrhynchos LDHB (P13743); Bacillus subtilis ldh (P13714); Bos taurus LDHA (P19858), LDHB (Q5E9B1); Bufo calamita; Enterococcus faecalis ldh2 (Q838C9), ldh1 (Q839C1); Escherichia coli metB (P00935); Gallus gallus LDHB (P00337), LDHA (P00340); Geobacillus stearothermophilus ldh (P00344); Hippoglossus stenolepis; Homo sapiens LDHA (P00338), LDHB (P07195); Ipomoea batatas; Lactobacillus brevis; Lactobacillus casei ldh (P00343); Lactobacillus curvatus; Lactobacillus helveticus ldh (O32765); Lactobacillus pentosus ldh (P56511); Lactobacillus plantarum ldh1 (P56512); Lactococcus lactis ldh (A2RKA4), ldh (D8KFT1), ldh (P0CI34); Lactococcus lactis subsp. cremoris ldh1 (P04034), ldh2 (P0C2T6), ldh (P0CI34); Lactococcus lactis subsp. lactis ldh1 (Q01462), ldh3 (Q9CGG8), ldh2 (Q9CII4); Leuconostoc mesenteroides; Meleagris gallopavo; Molinema dessetae; Mus musculus; Oenococcus oeni; Oryctolagus cuniculus LDHB (P13490), LDHA (P13491); Pediococcus damnosus; Pediococcus pentosaceus; Phasianus colchicus; Plasmodium berghei; Plasmodium falciparum P13774, Q27743, Q6VVP7, LDH-P (Q71T02), Q76NM3; Plasmodium malariae Q6JH31; Plasmodium ovale Q6JH32; Plasmodium vivax LDH (Q4PRK9), Q6JH30; Pterocnemia pennata; Rana catesbeiana; Rana perezi; Rattus norvegicus; Schistosoma mansoni; Sphyraena argentea ldha (O13276); Sphyraena barracuda; Sphyraena idiastes ldha (O13277); Sphyraena lucasana ldha (O13278); Squalus acanthias ldha (P00341); Streptococcus mutans ldh (P26283); Streptococcus pyogenes; Streptococcus pyogenes serotype M49 ldh (B5XLJ8); Struthio camelus; Sus scrofa LDHB (P00336); Thunnus sp.; Toxoplasma gondii
   D-lactate dehydrogenase (EC 1.1.1.28): Rattus norvegicus
   With NAD(+) or NADP(+) as acceptor (EC 1.1.1): Lactobacillus confusus P14295
   activators (+): 2-Oxoglutarate; Co2+; FDP; Fructose 1,6-bisphosphate; Mn2+; Oxamate; Phosphate
   inhibitors (-): 1,1'-Dideoxygossylic acid; 2-Oxoglutarate; 3-Pyridinealdehyde dinucleotide; 7-Benzoyl-2,3-dihydroxy-6-methyl-4-n-propyl-1-naphthoic acid; ADP; ATP; Cupric sulfate; Deamino-NAD+; Gossylic iminolactone; Gossylic lactone; Gossylic nitrile 1,1'-diacetate; Gossylic nitrile 1,1'-divalerate; Gossypol; Hycanthone; Mercuric chloride; N-4-Methylbenzyloxamic acid; Oxalate; Oxamate; Phosphate; Phosphoenolpyruvate; p-Hydroxymercuribenzoate; thio-NAD+
   cofactors: Mg2+
909. L-Lactate + Oxaloacetate <-> Pyruvate + Malate
910. O2 + L-Lactate <-> H2O + CO2 + Acetate
911. Acetate + Acetoacetyl-CoA <-> Acetyl-CoA + Acetoacetate
   butyrate---acetoacetate CoA-transferase (EC 2.8.3.9): Clostridium acetobutylicum ctfB (P23673), ctfA (P33752); Clostridium sp.
   acetate CoA-transferase (EC 2.8.3.8): Escherichia coli
   inhibitors (-): S-(3-Oxobutyl)-CoA
   cofactors: Mg2+
912. Acetate + 2-Hydroxy-2,4-pentadienoate <-> H2O + 2-Hydroxy-6-keto-2,4-heptadienoate
913. ATP + Acetate <-> Diphosphate + 5'-O-[acetoxy(hydroxy)phosphoryl]adenosine
914. ATP + Coenzyme A + Acetate <-> Diphosphate + AMP + Acetyl-CoA
   acetate---CoA ligase (EC 6.2.1.1): Bacillus subtilis acsA (P39062); Escherichia coli acs (P27550), acs (Q8FAY8), acs (Q8X5T5); Methanothermobacter thermautotrophicus; Methanothrix thermoacetophila acsA (A0B8F1); Saccharomyces cerevisiae ACS2 (P52910), ACS1 (Q01574); Salmonella enterica acs (Q8ZKF6)
   propionate---CoA ligase (EC 6.2.1.17): Ralstonia solanacearum prpE (Q8XZ86); Salmonella enterica
   cofactors: Mg2+
915. ATP + Coenzyme A + Acetate <-> ADP + Phosphate + Acetyl-CoA
   acetate---CoA ligase (ADP-forming) (EC 6.2.1.13): Archaeoglobus fulgidus AF_1938 (O28341), AF_1211 (O29057); Methanocaldococcus jannaschii MJ0590 (Q58010); Pyrococcus furiosus acdBI (E7FHP1), acdAI (E7FI45), acdBII (Q8TZY8), acdAII (Q8U3D6)
916. Acetate + Succinyl-CoA <-> Acetyl-CoA + Succinate
   succinyl-CoA:acetate CoA-transferase (EC 2.8.3.18): Acetobacter aceti B3EY95
917. Diphosphate + Acetate <-> Phosphate + Acetyl phosphate
918. ATP + Acetate <-> ADP + Acetyl phosphate
   acetate kinase (EC 2.7.2.1): Enterococcus faecalis ackA (Q833H0); Escherichia coli ackA (P0A6A3); Lactococcus lactis subsp. cremoris; Lactococcus lactis subsp. lactis; Methanosarcina thermophila ackA (P38502)
   carbamate kinase (EC 2.7.2.2): Enterococcus faecalis arcC1 (P0A2X7), arcC2 (P59625)
   propionate kinase (EC 2.7.2.15): Salmonella typhimurium tdcD (O06961)
   activators (+): Guanidium chloride
   inhibitors (-): Adenosine 5-O-(3-thiotriphosphate); CrATP
   cofactors: Mg2+
919. Acetate + 4-Aminobutanoate <-> H2O + 4-Acetamidobutanoate
920. Phenylpyruvate <-> Enol-Phenylpyruvate
   phenylpyruvate tautomerase (EC 5.3.2.1): Bos taurus MIF (P80177)
   2-hydroxymuconate tautomerase (EC 5.3.2.6): Bacillus subtilis ywhB (P70994)
   Interconverting keto- and enol- groups (EC 5.3.2): Escherichia coli pptA (P31992)
   inhibitors (-): 2-Fluoro-4-hydroxycinnamate; Benzoate; HEPES
921. O2 + Phenylpyruvate <-> CO2 + 2-Hydroxyphenylacetate
   4-hydroxyphenylpyruvate dioxygenase (EC 1.13.11.27): Mus musculus Hpd (P49429)
922. Phenylpyruvate <-> CO2 + Phenylacetaldehyde
923. Malonyl-CoA + Holo-[acyl-carrier protein] <-> Coenzyme A + Malonyl-[acyl-carrier protein]
   [acyl-carrier-protein] S-malonyltransferase (EC 2.3.1.39): Bacillus subtilis mycA (Q9R9J1), fenF (Q9R9J2)
924. Acetyl-CoA + Holo-[acyl-carrier protein] <-> Coenzyme A + Acetyl-[acyl-carrier protein]
   [acyl-carrier-protein] S-acetyltransferase (EC 2.3.1.38): Streptomyces collinus
   [acyl-carrier-protein] S-malonyltransferase (EC 2.3.1.39): Bacillus subtilis mycA (Q9R9J1), fenF (Q9R9J2)
925. Holo-[acyl-carrier protein] + Lauroyl-KDO2-lipid IV(A) <-> Dodecanoyl-[acyl-carrier protein] + Di[3-deoxy-D-manno-octulosonyl]-lipid IV(A)
   Kdo2-lipid IVA lauroyltransferase (EC 2.3.1.241): Escherichia coli lpxL (P0ACV0)
926. NAD+ + 7alpha-Hydroxycholesterol <-> NADH + H+ + 7alpha-Hydroxycholest-4-en-3-one
   steroid Delta-isomerase (EC 1.1.1.145 5.3.3.1): Sus scrofa HSD3B (Q9N119)
   cholest-5-ene-3beta,7alpha-diol 3beta-dehydrogenase (EC 1.1.1.181): Oryctolagus cuniculus
927. NAD+ + 2-Dehydro-3-deoxy-D-gluconate <-> NADH + H+ + (4S)-4,6-Dihydroxy-2,5-dioxohexanoate
928. ATP + 2-Dehydro-3-deoxy-D-gluconate <-> ADP + 6-Phospho-2-dehydro-3-deoxy-D-gluconate
   dehydrogluconokinase (EC 2.7.1.13): Cupriavidus necator kguK (Q0K080)
   cofactors: Mg2+
929. 2-Dehydro-3-deoxy-D-gluconate <-> Pyruvate + D-Glyceraldehyde
   2-Keto-3-deoxygluconate aldolase (EC 4.1.2.55): Sulfolobus solfataricus O54288
930. ATP + Coenzyme A + Palmitate <-> Diphosphate + AMP + Palmitoyl-CoA
   long-chain-fatty-acid---CoA ligase (EC 6.2.1.3): Arabidopsis thaliana LACS9 (Q9CAP8), LACS8 (Q9SJD4), LACS4 (Q9T0A0), LACS2 (Q9XIA9); Escherichia coli fadD (P69451); Homo sapiens ACSL5 (Q9ULC5); Rattus norvegicus Acsl4 (O35547), Acsl5 (O88813), Acsl1 (P18163), Acsl6 (P33124), Acsl3 (Q63151)
   inhibitors (-): Arachidonate; Docosahexaenoic acid; Eicosapentaenoic acid; GW 1929; Linoleate; N-Ethylmaleimide; Pioglitazone; Rosiglitazone; Triacsin C; Troglitazone; alpha-Linolenate; cis-9,10-Methylene octadecanoic acid
   cofactors: Magnesium chloride; Mg2+
931. O2 + Pyridoxine phosphate <-> Pyridoxal phosphate + H2O2
   pyridoxal 5'-phosphate synthase (EC 1.4.3.5): Escherichia coli pdxH (P0AFI7); Homo sapiens PNPO (Q9NVS9)
   inhibitors (-): 4-Deoxypyridoxine 5'-phosphate
   cofactors: Riboflavin-5-phosphate
932. Glycerone phosphate + L-Aspartate 4-semialdehyde <-> 2-Amino-4,5-dihydroxy-6-one-heptanoate-7-phosphate
   Aldehyde-lyases (EC 4.1.2): Streptomyces griseus griI (A0JC77)
933. H+ + NADPH + L-Aspartate 4-semialdehyde + 1,3-Diaminopropane <-> H2O + NADP+ + Carboxynorspermidine
   carboxynorspermidine synthase (EC 1.5.1.43): Vibrio alginolyticus N646_1023 (P0DPE4)
934. Phosphate + NADP+ + L-Aspartate 4-semialdehyde <-> H+ + NADPH + 4-Phospho-L-aspartate
   aspartate-semialdehyde dehydrogenase (EC 1.2.1.11): Arabidopsis thaliana; Bacillus subtilis; Escherichia coli asd (P0A9Q9); Haemophilus influenzae asd (P44801); Methanocaldococcus jannaschii; Mycobacterium tuberculosis asd (P9WNX5); Pseudomonas aeruginosa asd (Q51344); Vibrio cholerae asd2 (P23247), asd1 (Q9KQG2)
935. O-Acetyl-L-homoserine + Methanethiol <-> L-Methionine + Acetate
936. L-Cysteine + O-Acetyl-L-homoserine <-> Acetate + L-Cystathionine
937. Hydrogen sulfide + O-Acetyl-L-homoserine <-> Acetate + L-Homocysteine
938. H2O + O-Phospho-L-homoserine <-> Phosphate + L-Threonine
   threonine synthase (EC 4.2.3.1): Arabidopsis thaliana TS1 (Q9S7B5); Beta vulgaris; Escherichia coli thrC (P00934)
   activators (+): 5'-Amino-5'-deoxyadenosine; 5'-Deoxy-5'-(methylthio)adenosine; S-Adenosyl-L-ethionine; S-Adenosyl-L-methionine; Sinefungin
   inhibitors (-): (E)-2-Amino-5-phosphono-3-pentenoic acid; (E)-2-Amino-5-phosphono-4-pentenoic acid; (Z)-2-Amino-5-phosphono-3-pentenoic acid; 2-Amino-3-[(phosphonomethyl)amino]propanoic acid; AMP; Cysteine; L-2,3-Methanohomoserine phosphate; L-2-Amino-3-[(phosphonomethyl)thio]propanoic acid; O-Phospho-4-hydroxy-L-threonine
   cofactors: Pyridoxal phosphate
939. O-Succinyl-L-homoserine + Sulfide <-> Succinate + L-Homocysteine
940. H2O + O-Succinyl-L-homoserine <-> NH3 + Succinate + 2-Oxobutyrate
   cystathionine gamma-synthase (EC 2.5.1.48): Arabidopsis thaliana CGS1 (P55217); Escherichia coli metB (P00935); Helicobacter pylori metB (Q1M0P5)
   inhibitors (-): 9-Hydroxy-alpha-lapachone; Paulownin; Yangambin; alpha-Lapachone
   cofactors: Pyridoxal phosphate
941. L-Cysteine + O-Succinyl-L-homoserine <-> Succinate + L-Cystathionine
   cystathionine gamma-synthase (EC 2.5.1.48): Escherichia coli metB (P00935); Spinacia oleracea Q7M1J3
942. 5-Hydroxy-L-tryptophan <-> CO2 + Serotonin
   aromatic-L-amino-acid decarboxylase (EC 4.1.1.28): Sus scrofa DDC (P80041)
   cofactors: Pyridoxal phosphate
943. 2-Oxoglutarate + 5-Hydroxy-L-tryptophan <-> L-Glutamate + 5-Hydroxyindolepyruvate
944. O2 + 5-Hydroxy-L-tryptophan <-> 5-Hydroxy-N-formylkynurenine
   indoleamine 2,3-dioxygenase (EC 1.13.11.52): Homo sapiens IDO1 (P14902); Mus musculus; Oryctolagus cuniculus
   cofactors: Heme
945. O2 + 2 L-Dopa <-> 2 H2O + 2 L-Dopaquinone
   monophenol monooxygenase (EC 1.14.18.1): Agaricus bisporus; Bos taurus TYR (Q8MIU0)
   inhibitors (-): trans-Cinnamaldehyde thiosemicarbazone
   cofactors: Cu2+
946. 2-Oxoglutarate + L-Dopa <-> L-Glutamate + 3-(3,4-Dihydroxyphenyl)pyruvate
   dihydroxyphenylalanine transaminase (EC 2.6.1.49): Homo sapiens; Rattus norvegicus
   inhibitors (-): Carbidopa
   cofactors: Pyridoxal phosphate
947. L-Tyrosine + O2 + L-Dopa <-> H2O + L-Dopa + Dopaquinone
   monophenol monooxygenase (EC 1.14.18.1): Agaricus bisporus PPO2 (O42713)
   inhibitors (-): Guanidium chloride; SDS
948. L-Dopa <-> CO2 + Dopamine
   aromatic-L-amino-acid decarboxylase (EC 4.1.1.28): Homo sapiens DDC (P20711); Periplaneta americana; Rattus norvegicus Ddc (P14173); Sus scrofa DDC (P80041)
   histidine decarboxylase (EC 4.1.1.22): Homo sapiens HDC (P19113)
   tyrosine decarboxylase (EC 4.1.1.25): Enterococcus faecalis tyrDC (P0DTQ4), tdc (Q838D6); Enterococcus faecium tdc (A0A481NV25)
   inhibitors (-): (S)-alpha-Fluoromethyltyrosine; Carbidopa
   cofactors: Pyridoxal phosphate
949. O2 + 2 L-Dopa <-> 2 H2O + 2 Dopaquinone
   monophenol monooxygenase (EC 1.14.18.1): Agaricus bisporus; Homo sapiens TYR (P14679); Pholiota nameko tyr1 (A7BHQ9)
   inhibitors (-): 2,4,2',4'-Tetrahydroxy-3-(3-methyl-2-butenyl)-chalcone; Arbutin; Kojic acid; L-Ascorbate; beta-Thujaplicin

Pathway: Metabolic pathways (SABIO-RK).